Causal activity model. Organism: Danio rerio.

1. activity of gnas [mutant phenotype: PMID 39684386]
   is causally upstream of or within neutral lipid metabolic process [mutant phenotype: PMID 39684386]

Gene products: gnas

Model: Neutral lipid metabolic process enabled by gnas Drer